Automatic matches of the figure's words to Homo sapiens gene names (unchecked): EGFR, FAS, GIP, PTEN, MTOR, MMP9, MMP2, CDK2, SMO, BAD, SUFU, GLI1, KIF7, BAX, NOTCH1

Caption: Overview of signaling pathways against resistant cancer. Plant-derived natural products can achieve practical anti-resistant-cancer effects through multiple mechanisms, including induction of apoptosis and autophagy, blocked cell cycle, and inhibition of cell proliferation. For example, they could exert anticancer effects through reducing the expression of MDR-related protein and increasing the concentration of the drug. Moreover, they could induce autophagy by increasing the expression of Beclin-1. They can inhibit the expression of Atg and subsequently increase the ratio of LC3-II/LC3-I. Furthermore, they can promote apoptosis through activation of STAT3 and Notch-1, upregulating the expression of Bax, decreasing the expression of Bcl-xL and Bcl-2, and suppressing the PI3K/AKT/mTOR signaling pathway and caspase cascade reaction. In addition, they can reduce the transcriptional activities of MMP-2 and MMP9 to inhibit metastasis; they also suppress migration through reducing the expression of VEGF. In the next place, natural plants can reduce cancer cell proliferation by binding PI3K and subsequently regulating the MAPK signaling pathway. In addition, they can induce cell death through the Hedgehog signaling pathway. Moreover, they can block the cell cycle by inhibiting the levels of cyclin-dependent kinases. Abbreviations: JAK; Janus kinase, GDP; guanosine diphosphate, GTP; guanosine triphosphate, CytC; cytochrome c, Fas; factor-associated suicide, FasL; Fas ligand
Paper: Research Progress of Plant-Derived Natural Products against Drug-Resistant Cancer. Wenli Liu, et al. Nutrients. 2024 Mar;16(6). PMC10975298, F4
Pathway figure: Signaling pathways against resistant cancer
